Pathway figure: Endocytosis and activation of the Notch (N) pathway
Paper: Endocytosis and Signaling during Development. Christian Bökel, et al. Cold Spring Harb Perspect Biol. 2014 Mar;6(3):a017020. PMC3949354, F3

Caption: Endocytosis and activation of the Notch (N) pathway. The precleaved transmembrane receptor Notch binds to its transmembrane ligand Delta (Dl, blue) on the adjacent cell (1). Conformation of the membrane proximal region of the Notch extracellular domain (Necd, red) prevents cleavage at the S2 site by the metalloprotease ADAM10. In the ligand-presenting cell, Dl is ubiquitinated by the E3 ligases Neuralized (Neu) or Mind bomb (Mib, green). This step can be competitively inhibited by members of the Bearded protein family that mimic the Dl intracellular domain (3). Ubiquitination drives Dl internalization and trans-endocytosis of Necd (4), which unmasks the S2 cleavage site (5). This facilitates internalization to endosomes (6) in which cleavage at the S3 site by Presenilin (Psn) and thus release of Nintra occurs (7). Nintra can then enter the nucleus to direct target gene expression (8). Ligand-independent activation occurs by trafficking of Notch to the endosomal or lysosomal limiting membrane in the secreting cell (9). Proetolytic degradation of Necd (10) again facilitates S3 cleavage (11) and nuclear translocation of Nintra.
